A KEGG reference pathway (all organisms)

Interactions and regulation:
* Key: -> activation, -| inhibition, => induced expression, =| repressed expression, --- binding, -+- dissociation, ..> indirect effect, -/- lost interaction, ... state change.
* Corticosterone => PNPLA2 (indirect effect)
* PNPLA2 --- ABHD5
* TSHB/CGA -> TSHR
* TSHR -> GNAS
* GNAS -> ADCY1 group (ADCY1, ADCY2, ADCY3, ADCY4, ADCY5, ADCY6, ADCY7, ADCY8, ADCY9)
* ADCY1 group -> 3',5'-Cyclic AMP
* 3',5'-Cyclic AMP -> PKA
* PKA -> PLIN1; LIPE (phosphorylation)
* L-Adrenaline -> ADRB1/ADRB2/ADRB3
* ADRB1/ADRB2/ADRB3 -> GNAS
* L-Noradrenaline -> ADRB1/ADRB2/ADRB3
* CIDEC --- PLIN1
* FABP4 --- Fatty acid
* NPPA -> NPR1
* NPR1 -> 3',5'-Cyclic GMP
* 3',5'-Cyclic GMP -> PRKG1/PRKG2
* PRKG1/PRKG2 -> PLIN1; LIPE (phosphorylation)
* INS -> INSR
* INSR -> IRS1 group (IRS1, IRS2, IRS3, IRS4)
* INSR -> PLA2G16 (indirect effect)
* INSR =| PNPLA2 (indirect effect)
* PLA2G16 -> Arachidonate
* IRS1 group -> PIK3CA_B_D/PIK3R1_2_3
* PIK3CA_B_D/PIK3R1_2_3 -> AKT (indirect effect)
* AKT -> PDE3B
* Adenosine -> ADORA1
* ADORA1 -> GNAI
* GNAI -| ADCY1 group
* Prostaglandin E2 -> PTGER3
* PTGER3 -> GNAI
* NPY -> NPY1R
* NPY1R -> GNAI

Orthologs on the map:
* prostaglandin-endoperoxide synthase 1 (PTGS1, COX1, K00509) [EC 1.14.99.1]: human PTGS1
* phosphatidylinositol-4,5-bisphosphate 3-kinase catalytic subunit alpha/beta/delta (PIK3CA_B_D, K00922) [EC 2.7.1.153]: human PIK3CA, PIK3CB, PIK3CD, PIK3CG
* acylglycerol lipase (MGLL, K01054) [EC 3.1.1.23]: human MGLL; budding yeast YJU3
* phosphoinositide-3-kinase regulatory subunit alpha/beta/delta (PIK3R1_2_3, K02649): human P3R3URF-PIK3R3, PIK3R5, PIK3R1, PIK3R2, PIK3R3
* adrenergic receptor beta-1 (ADRB1, K04141): human ADRB1
* adrenergic receptor beta-2 (ADRB2, K04142): human ADRB2
* adrenergic receptor beta-3 (ADRB3, K04143): human ADRB3
* neuropeptide Y receptor type 1 (NPY1R, K04204): human NPY4R2, NPY1R, NPY4R
* thyrotropin receptor (TSHR, K04249): human TSHR
* prostaglandin E receptor 3 (PTGER3, K04260): human PTGER3
* adenosine receptor A1 (ADORA1, K04265): human ADORA1
* protein kinase A (PKA, K04345) [EC 2.7.11.11]: human PRKACA, PRKACB, PRKACG, PRKX; budding yeast TPK1, TPK3, TPK2
* RAC serine/threonine-protein kinase (AKT, K04456) [EC 2.7.11.1]: human AKT3, AKT1, AKT2
* insulin (INS, K04526): human INS
* insulin receptor (INSR, CD220, K04527) [EC 2.7.10.1]: human INSR
* guanine nucleotide-binding protein G(i) subunit alpha (GNAI, K04630): human GNAI1, GNAI2, GNAI3; budding yeast GPA2
* guanine nucleotide-binding protein G(s) subunit alpha (GNAS, K04632): human GNAS
* neuropeptide Y (NPY, K05232): human NPY
* thyrotropin subunit beta (TSHB, K05251): human TSHB
* insulin receptor substrate 2 (IRS2, K07187): human IRS2
* hormone-sensitive lipase (LIPE, HSL, K07188) [EC 3.1.1.79]: human LIPE
* cGMP-dependent protein kinase 1 (PRKG1, K07376) [EC 2.7.11.12]: human PRKG1, PRKG2
* adenylate cyclase 1 (ADCY1, K08041) [EC 4.6.1.1]: human ADCY1
* adenylate cyclase 2 (ADCY2, K08042) [EC 4.6.1.1]: human ADCY2
* adenylate cyclase 3 (ADCY3, K08043) [EC 4.6.1.1]: human ADCY3
* adenylate cyclase 4 (ADCY4, K08044) [EC 4.6.1.1]: human ADCY4
* adenylate cyclase 5 (ADCY5, K08045) [EC 4.6.1.1]: human ADCY5
* adenylate cyclase 6 (ADCY6, K08046) [EC 4.6.1.1]: human ADCY6
* adenylate cyclase 7 (ADCY7, K08047) [EC 4.6.1.1]: human ADCY7
* adenylate cyclase 8 (ADCY8, K08048) [EC 4.6.1.1]: human ADCY8
* adenylate cyclase 9 (ADCY9, K08049) [EC 4.6.1.1]: human ADCY9
* glycoprotein hormones alpha chain (CGA, K08522): human CGA
* fatty acid-binding protein 4, adipocyte (FABP4, aP2, K08753): human FABP4
* perilipin-1 (PLIN1, K08768): human PLIN1
* aquaporin-7 (AQP7, K08771): human AQP7B, 112267859, AQP7
* prostaglandin-endoperoxide synthase 2 (PTGS2, COX2, K11987) [EC 1.14.99.1]: human PTGS2
* atrial natriuretic peptide receptor 1 (NPR1, ANPRA, K12323) [EC 4.6.1.2]: human NPR1
* natriuretic peptide A (NPPA, K12334): human NPPA
* cGMP-inhibited 3',5'-cyclic phosphodiesterase B (PDE3B, K13296) [EC 3.1.4.17]: human PDE3A, PDE3B
* abhydrolase domain-containing protein 5 (ABHD5, CGI-58, K13699) [EC 2.3.1.51]: human ABHD5
* insulin receptor substrate 1 (IRS1, K16172): human IRS1
* patatin-like phospholipase domain-containing protein 2 (PNPLA2, ATGL, K16816) [EC 3.1.1.3]: human PNPLA2
* HRAS-like suppressor 3 (PLA2G16, K16817) [EC 3.1.1.32, 3.1.1.4]: human PLAAT3, PLAAT2
* insulin receptor substrate 3 (IRS3, K17445)
* insulin receptor substrate 4 (IRS4, K17446): human IRS4
* cGMP-dependent protein kinase 2 (PRKG2, K19477) [EC 2.7.11.12]: human PRKG2
* cell death activator CIDE-C (CIDEC, K25878): human CIDEC
* G0/G1 switch protein 2 (G0S2, K29113)

Compounds:
* AMP (C00020)
* Glycerol (C00116)
* Fatty acid (C00162)
* Diacylglycerol (C00165)
* Adenosine (C00212)
* Arachidonate (C00219)
* Triacylglycerol (C00422)
* L-Noradrenaline (C00547)
* 3',5'-Cyclic AMP (C00575)
* Prostaglandin E2 (C00584)
* L-Adrenaline (C00788)
* 3',5'-Cyclic GMP (C00942)
* 1-Acylglycerol (C01885)
* Corticosterone (C02140)

The pathway described above: Regulation of lipolysis in adipocytes
KEGG reference pathway map04923
Class: Organismal Systems > Endocrine system

Lipolysis in adipocytes, the hydrolysis of triacylglycerol (TAG) to release fatty acids (FAs) and glycerol for use by other organs as energy substrates, is a unique function of white adipose tissue. Lipolysis is under tight hormonal control. During fasting, catecholamines, by binding to Gs-coupled-adrenergic receptors (-AR), activate adenylate cyclase (AC) to increase cAMP and activate protein kinase A (PKA). PKA phosphorylates target protein such as hormone-sensitive lipase (HSL) and perilipin 1 (PLIN). PLIN phosphorylation is a key event in the sequential activation of TAG hydrolysis involving adipose triglyceride lipase (ATGL), HSL, and monoglyceride lipase (MGL). During the fed state, insulin, through activation of phosphodiesterase-3B (PDE-3B), inhibits catecholamine-induced lipolysis via the degradation of cAMP.

Network elements (human):
* INS-AKT signaling pathway (N01708)

Related pathways:
* Glycerolipid metabolism (map00561)
* Arachidonic acid metabolism (map00590)
* cGMP-PKG signaling pathway (map04022)
* cAMP signaling pathway (map04024)
* Insulin signaling pathway (map04910)

Cross-references:
* GO: 0016042

References:
* Ahmadian M et al. Lipolysis in adipocytes. Int J Biochem Cell Biol 42:555-9 (2010) doi:10.1016/j.biocel.2009.12.009
* Ahmadian M et al. The skinny on fat: lipolysis and fatty acid utilization in adipocytes. Trends Endocrinol Metab 20:424-8 (2009) doi:10.1016/j.tem.2009.06.002
* Wang S et al. Lipolysis and the integrated physiology of lipid energy metabolism. Mol Genet Metab 95:117-26 (2008) doi:10.1016/j.ymgme.2008.06.012
* Lafontan M. Historical perspectives in fat cell biology: the fat cell as a model for the investigation of hormonal and metabolic pathways. Am J Physiol Cell Physiol 302:C327-59 (2012) doi:10.1152/ajpcell.00168.2011
* Fruhbeck G et al. Regulation of adipocyte lipolysis. Nutr Res Rev 27:63-93 (2014) doi:10.1017/S095442241400002X
* Proenca AR et al. New concepts in white adipose tissue physiology. Braz J Med Biol Res 47:192-205 (2014) doi:10.1590/1414-431X20132911
* Duncan RE et al. Regulation of lipolysis in adipocytes. Annu Rev Nutr 27:79-101 (2007) doi:10.1146/annurev.nutr.27.061406.093734
* Lafontan M. Advances in adipose tissue metabolism. Int J Obes (Lond) 32 Suppl 7:S39-51 (2008) doi:10.1038/ijo.2008.237
* Jaworski K et al. Regulation of triglyceride metabolism. IV. Hormonal regulation of lipolysis in adipose tissue. Am J Physiol Gastrointest Liver Physiol 293:G1-4 (2007) doi:10.1152/ajpgi.00554.2006
* Thompson D et al. Physical activity and exercise in the regulation of human adipose tissue physiology. Physiol Rev 92:157-91 (2012) doi:10.1152/physrev.00012.2011
* Lafontan M and Langin D. Lipolysis and lipid mobilization in human adipose tissue. Prog Lipid Res 48:275-97 (2009) doi:10.1016/j.plipres.2009.05.001
* Arner P and Langin D. Lipolysis in lipid turnover, cancer cachexia, and obesity-induced insulin resistance. Trends Endocrinol Metab 25:255-62 (2014) doi:10.1016/j.tem.2014.03.002
* Brasaemle DL. Thematic review series: adipocyte biology. The perilipin family of structural lipid droplet proteins: stabilization of lipid droplets and control of lipolysis. J Lipid Res 48:2547-59 (2007) doi:10.1194/jlr.R700014-JLR200
* Lampidonis AD et al. The resurgence of Hormone-Sensitive Lipase (HSL) in mammalian lipolysis. Gene 477:1-11 (2011) doi:10.1016/j.gene.2011.01.007
* Bickel PE et al. PAT proteins, an ancient family of lipid droplet proteins that regulate cellular lipid stores. Biochim Biophys Acta 1791:419-40 (2009) doi:10.1016/j.bbalip.2009.04.002
* Grahn THM et al. Fat-specific protein 27 (FSP27) interacts with adipose triglyceride lipase (ATGL) to regulate lipolysis and insulin sensitivity in human adipocytes. J Biol Chem 289:12029-12039 (2014) doi:10.1074/jbc.M113.539890
* Zhao XH and Ruan L. Recent advances on the role of G0S2. Discov Oncol 16:1362 (2025) doi:10.1007/s12672-025-03198-4
* PubMed ids linked to this entry: 17218471, 17313320, 17878492, 18762440, 19136990, 19375517, 19464318, 19796963, 20025992, 21241784, 21900692, 22298655, 24627478, 24676492, 24731595, 24872083
